10-FORMYL-DIHYDROFOLATE-GLU-N (cpd36705) in ModelSEED biochemistry

formula C20H19N7O6R, charge -1; SMILES *C(=O)CC[C@H](NC(=O)c1ccc(N(C=O)CC2=Nc3c(nc(N)[nH]c3=O)NC2)cc1)C(=O)[O-]

Synonyms: an N10-formyl-7,8-dihydrofolate

MetaCyc 10-FORMYL-DIHYDROFOLATE-GLU-N

Formed in:
- NAD + FORMYL-THF-GLU-N <=> NADH + H+ + 10-FORMYL-DIHYDROFOLATE-GLU-N (rxn41879)
- CPD-14931 <=> H2O + 10-FORMYL-DIHYDROFOLATE-GLU-N (rxn45995, EC 4.2.1.96)